verlukast
Danio rerio, Comparative Toxicogenomics Database, MeSH C059141

Interactions in context:
- ABCC2 protein results in increased abundance of verlukast (PMID 21266201)
- verlukast inhibits the reaction [ABCC2 protein results in decreased abundance of calcein AM] (PMID 21266201)
- verlukast inhibits the reaction [ABCC4 protein results in decreased susceptibility to Hexachlorocyclohexane] (PMID 25478949)
- verlukast inhibits the reaction [ABCC4 protein results in decreased susceptibility to o,p'-DDT] (PMID 25478949)
- verlukast inhibits the reaction [ABCC4 protein results in increased export of monochlorobimane] (PMID 25478949)
